Curated chemical-gene interactions, Comparative Toxicogenomics Database (part 6 of 37)
Organism: Homo sapiens

- C19orf25, C19orf33, C1orf159, C1orf174, C1QA, C1QC, C1QL1, C1QL3, C1QL4, C1QTNF1, C1QTNF4, C1QTNF6, C1QTNF8, C1QTNF9, C1R, C20orf141, C20orf144, C20orf173, C20orf203, C21orf58, C2CD2L, C2CD4C, C2orf81, C3orf36, C4orf50, C5AR2, C5orf46, C5orf47, C5orf58, C8G, C8orf58, C8orf74, C8orf82, C9orf163, C9orf72, CA2, CA7, CABIN1, CABLES2, CABP2, CABP4, CABP7, CACFD1, CACNA1D, CACNA1F, CACNA1H, CACNA1I, CACNA1S, CACNA2D2, CACNA2D4, CACNG4, CACNG8, CACTIN, CALCB, CALHM1, CALHM3, CALHM6, CALML3, CALML4, CALML5, CALML6, CALY, CAMK2A, CAMK2B, CAMK2G, CAMKK1, CAMKV, CAMP, CAMSAP3, CAMTA1, CAMTA2, CANT1, CAPG, CAPN1, CAPN15, CAPN5, CAPS, CAPZA1, CARD14, CARD19, CARD9, CARHSP1, CARM1, CARMN, CARNS1, CASK, CASKIN1, CASP9, CASQ2, CASZ1, CATIP, CATSPER2, CATSPERG, CATSPERQ, CAV2, CAV3, CAVIN2, CBARP, CBFA2T2, CBX2, CBX4, CBX8, CC2D1A, CCDC116, CCDC124, CCDC134, CCDC136, CCDC137, CCDC144A, CCDC144CP, CCDC144NL, CCDC150, CCDC154, CCDC159, CCDC160, CCDC166, CCDC177, CCDC185, CCDC22, CCDC27, CCDC33, CCDC40, CCDC71, CCDC73, CCDC78, CCDC83, CCDC88B, CCDC88C, CCDC9, CCDC92, CCDC9B, CCER1, CCK, CCKAR, CCN4, CCNA1, CCNF, CCNQP1, CCR6, CCSER2, CCT8L2, CD151, CD160, CD164L2, CD19, CD22, CD244, CD247, CD248, CD27 (PMID 29154799)
- CD27-AS1, CD300A, CD300C, CD300LF, CD37, CD5, CD52, CD6, CD7, CD79A, CD79B, CD81, CD9, CD93, CD99L2, CDC34, CDC42BPG, CDC42EP4, CDCA8, CDH15, CDH23, CDH4, CDHR1, CDHR5, CDIPT, CDIPTOSP, CDK11A, CDK11B, CDK13, CDK2AP1, CDK3, CDK5R1, CDK9, CDKN1C, CDKN2A, CDPF1, CDR2L, CDRT15P1, CDRT15P3, CDRT4, CDT1, CDX1, CDX2, CEACAM16, CEBPA, CEBPA-DT, CEBPB, CEBPD, CECR7, CEL, CELF4, CELP, CELSR1, CELSR2, CEMP1, CEND1, CENPB, CENPM, CENPV, CENPX, CEP104, CEP131, CEP170B, CEP43, CEP85, CERS1, CERS3, CETN1, CETP, CFAP100, CFAP144, CFAP184, CFAP410, CFAP44, CFAP45, CFAP46, CFAP52, CFAP65, CFAP73, CFAP74, CFAP77, CFD, CFP, CGB1, CGB2, CGB3, CGB5, CGB7, CGB8, CHAC1, CHAC2, CHADL, CHD1, CHD5, CHD7, CHERP, CHI3L1, CHKB, CHKB-CPT1B, CHKB-DT, CHLSN, CHMP1A, CHMP2A, CHPF, CHPF2, CHRDL2, CHRFAM7A, CHRM4, CHRNA2, CHRNA3, CHRNA4, CHRNB2, CHRNB4, CHRND, CHRNE, CHRNG, CHST13, CHST2, CHST3, CHST5, CHST6, CHST7, CHST8, CHSY3, CHTF18, CIAO3, CIB1, CIBAR1, CIBAR2, CIC, CIITA, CILP, CILP2, CIMAP1A, CIMAP1B, CIMAP1C, CIMAP1D, CIMAP2, CIMIP2B, CIMIP5, CIRBP, CIRBP-AS1, CIT, CKB, CLASP2, CLASRP, CLBA1, CLCF1, CLCN5, CLCN7 (PMID 29154799)
- CLCNKA, CLCNKB, CLDN11, CLDN15, CLDN19, CLDN23, CLDN3, CLDN6, CLDN9, CLDND2, CLEC17A, CLEC18A, CLEC18B, CLEC18C, CLEC2L, CLEC4G, CLECL1, CLHC1, CLIC3, CLIC6, CLIP3, CLK2P1, CLN3, CLPP, CLPS, CLPTM1L, CLSTN1, CLUHP3, CLYBL, CMTM3, CMTM6, CNBD2, CNDP1, CNFN, CNGA4, CNIH2, CNKSR2, CNN1, CNN2, CNNM1, CNNM3, CNNM4, CNOT6, CNP, CNTFR, CNTFR-AS1, CNTN2, COG1, COL18A1-AS1, COL20A1, COL26A1, COL27A1, COL4A2, COL5A3, COL6A1, COL6A2, COL8A2, COL9A3, COLCA1, COMT, COMTD1, COPE, COQ8B, CORO1A, CORO1B, CORO2A, CORO7, COX7A1, COX8C, CPA5, CPEB1, CPEB2, CPLX1, CPLX3, CPNE2, CPNE5, CPNE9, CPSF1, INTS11, CPT1A, CPT1C, CPXM1, CPXM2, CR1L, CRABP1, CRABP2, CRACD, CRACDL, CRACR2A, CRACR2B, CRAT, CRB2, CREBBP, CREBRF, CRELD2, CRHR1, CRIM1, CRIP1, CRIP2, CRIPTO, CRISPLD2, CRMA, CROCC, CROCCP2, CRTAC1, CRTAP, CRYAA, CRYBA4, CRYBB1, CRYBB3, CRYBG2, CRYGN, CRYL1, CSF3R, CSH1, CSH2, CSHL1, CSNK1D, CSNK1G2, CSNK1G2-AS1, CSPG4, CSPG4P1Y, CSPG4P2Y, CST1, CST11, CST4, CST5, CSTB, CSTF2, CT45A1, CT45A2, CT45A3, CT45A5, CT45A6, CTAG1A, CTAG1B, CTDSP1, CTDSPL, CTF1, CTNS, CTRB1, CTRB2, CTRC, CTRL, CTSD, CTSW, CTSZ, CTTN, CTU1, CTU2 (PMID 29154799)
- CTXN1, CUBN, CUX1, CX3CR1, CXCL12, CXCR2P1, CXCR3, CXorf49, CXorf49B, CXorf58, CXXC5, CYB561, CYB561A3, CYB5D1, CYB5R1, CYB5R3, CYBA, CYBC1, CYFIP1, CYFIP2, CYGB, CYP11B1, CYP11B2, CYP27C1, CYP2D6, CYP2D7, CYP2W1, CYP4F30P, CYSRT1, CYTH1, D2HGDH, DACH2, DACT3, DAGLA, DAPK2, DAXX, DAZ3, DAZ4, DAZAP1, DBH, DBN1, DBNDD1, DCAF12L1, DCAF12L2, DCAF15, DCAF4, DCAF4L1, DCAF5, DCAF8L1, DCDC2B, DCHS1, DCLK1, DCLK2, DCLK3, DCST1, DCST2, DCTN3, DCUN1D4, DDHD2, DDT, DDX11L2, DDX43, DDX49, DDX51, DDX54, DEAF1, DEDD, DEDD2, DEF8, DEFA1, DEFA10P, DEFA1B, DEFA3, DEFA4, DEFB103A, DEFB103B, DENND2A, DENND4B, DENND6B, DES, DFFB, DGAT1, DGCR5, DGKE, DGKQ, DGKZ, DHDDS, DHX30, DHX38, DHX58, DHX9, DIO3, DIP2C, DIP2C-AS1, DIRAS1, DISP2, DISP3, DKK3, DLG3, DLGAP3, DLK1, DLK2, DLL1, DMBX1, DMKN, DMRT3, DMRTB1, DMRTC1, DMRTC1B, DMTN, DMWD, DNAAF2, DNAAF3, DNAH1, DNAH17, DNAH2, DNAH8, DNAJA4, DNAJB3P, DNAJB8, DNAJC16, DNAJC17, DNAJC4, DNAJC5G, DNAL1, DNASE1, DNASE1L1, DNASE1L2, DNASE1L3, DNASE2, DND1, DNHD1, DNLZ, DNM2, DNMT3L, DOCK1, DOCK11, DOCK8, DOCK8-AS1, DOCK9, DOHH, DOK1, DOK2, DOK7, DOT1L, DPEP1, DPEP3, DPF1, DPH1, DPM2 (PMID 29154799)
- DPP6, DPP7, DPPA2, DPPA3, DPPA3P2, DPPA5, DPYSL4, DRAM1, DRAP1, DRAXIN, DRC11, DRC3, DRC4, DRC7, DRD1, DRD4, DRD5, DSCAML1, DTX2P1-UPK3BP1-PMS2P11, DUS1L, DUS3L, DUSP13B, DUSP28, DUSP4, DUSP5, DUSP7, DUSP8, DUSP9, DVL1, DYDC2, DYNLL1, DYNLT4, DYRK1B, DYRK4, DZIP1, E2F1, E2F4, E2F6, E4F1, EARS2, EBF3, EBF4, ECE1, ECE2, ECEL1, ECHS1, ECI1, ECPAS, EDA, EDDM3A, EDN2, EEF1A2, EEF1D, EEF2, EEIG1, EFEMP2, EFNA2, EFNA4, EFNB1, EFS, EGFL7, EGLN2, EGOT, EGR2, EHBP1L1, EHD1, EHD2, EHD4, EHMT2, EIF2B1, EIF3G, EIF3K, EIF4A3, EIF4E1B, EIF5AL1, EIF6, ELANE, ELAVL3, ELF3, ELF4, ELFN1, ELL, ELMO3, ELOA2, ELOA3BP, ELOB, ELOVL1, ELOVL2, EMC10, EMD, EME2, EMID1, EMILIN1, EMILIN2, EMILIN3, EML3, ENDOG, ENDOV, ENG, ENPP7, ENTPD2, ENTPD8, ENTR1, ENTREP2, EPB41, EPB41L3, EPB41L4A-DT, EPCAM, EPHA8, EPHB1, EPM2A, EPN2, EPPK1, EPS8L2, EPX, ERAS, ERBIN, ERF, ERFE, ERMN, ERN1, ERRFI1, ESPL1, ESPN, ESPNL, ESPNP, ESR1, ESX1, ESYT3, ETFA, ETV3, EVA1B, EVL, EVPL, EXD3, EXOC3L1, EXOC3L4, EXOSC6, EXTL1, EZHIP, EZR, F12, F2RL3, F8A1, F8A2, F8A3, FAAP100, FAAP20, FABP5P3, FADS3 (PMID 29154799)
- FAIM, FAIM2, FAM110A, FAM110C, FAM117B, FAM120C, RTL8B, FAM131B, FAM149A, FAM153A, FAM153CP, FAM163B, FAM170B, FAM171A1, FAM171A2, FAM174C, FAM178B, FAM180A, FAM180B, FAM181A, FAM181A-AS1, FAM182A, FAM182B, FAM187B, FAM201A, FAM20C, FAM215A, FAM217A, FAM218A, FAM222A, FAM222A-AS1, FAM223A, FAM223B, FAM224A, FAM224B, FAM225A, FAM229A, FAM238A, FAM238B, FAM238C, FAM241B, FAM25BP, FAM25C, FAM25G, FAM27B, FAM27C, FAM27E3, FAM27E5, FAM30A, FAM3B, FAM3D, FAM47A, FAM47B, FAM47C, FAM50A, FAM50B, FAM53A, FAM53C, RIPOR3, FAM66D, FAM78A, FAM78B, SACK1A, SACK1C, SACK1D, SACK1E, SACK1F, SACK1G, SACK1H, FAM86FP, FAM90A1, FAM90A20, FAM9B, FANCD2OS, FANK1, FARP1, FAT3, FAU, FBH1, FBL, FBLIM1, FBLL1, FBLN5, FBRSL1, FBXL16, FBXL18, FBXL19, FBXL6, FBXL7, FBXL9P, FBXO2, FBXO24, FBXO27, FBXO44, FBXW10B, FBXW5, FBXW9, FCGBP, FCGRT, FCN2, FCN3, FDX2, FDXR, FEM1A, FER1L5, FERMT3, FES, FFAR1, FFAR2, FFAR3, FGD5, FGF17, FGF21, FGF22, FGF3, FGF4, FGF8, FGFR1, FGFR3, FGFRL1, FGR, FHAD1, FHOD3, FIBP, FIGNL2, FIS1, FIZ1, FKBP10, FKBP2, FKBP4, FKBP6, FKRP, FLCN, FLII, FLNA, FLNC, FLT1, FLT3LG, FLT4, FLYWCH1, FMNL2, FMR1NB, FN3K, FNDC11, FNDC9, FOLR1, FOSL2, FOXA1, FOXA2, FOXC1 (PMID 29154799)
- FOXD1, FOXD2, FOXD2-AS1, FOXE3, FOXF1, FOXF2, FOXG1, FOXH1, FOXJ1, FOXK1, FOXK2, FOXL2, FOXL2NB, FOXN1, FOXO1, FOXP3, FOXQ1, FOXRED2, FOXS1, FREM2, FREY1, FRMD4A, FRMD5, FRMD6, FSCN1, FSCN2, FSTL3, FTCD, FTHL17, FUNDC2P2, FUT3, FUT4, FUT5, FUT6, FUT7, FXR2, FXYD1, FXYD2, FXYD7, FYN, FZD5, FZD8, FZD9, FZR1, G6PD, GAA, GABRB3, GABRD, GAL, GAL3ST1, GAL3ST2, GAL3ST3, GAL3ST4, GALNS, GALNT10, GALNT16, GALNT17, GALNT6, GALNT7, GALNT9, GALR3, GAMT, GAPDHS, GAREM1, GAREM2, GARIN4, GARIN5B, GARIN6, GAS1, GAS2L1, GAS6, GAS6-AS1, GAS8-AS1, GASK1B, GAST, GATA1, GATA3, GATA5, GATD1, CASTOR3P, GBX1, GCGR, GCHFR, GCK, GCM1, GCNA, GDF1, GDF2, GDF5, GDF5-AS1, GDF7, GDI1, GDPD3, GDPGP1, GEMIN4, GET1, GFAP, GFER, GFM1, GFPT2, GFRA3, GFUS, GGACT, GGT1, GGT3P, GGT5, GGT6, GGTA1, GGTLC1, GGTLC2, GH1, GH2, GHDC, GHITM, GIGYF1, GIMAP8, GJA3, GJA4, GJB4, GJB5, GJC2, GJD3, GLIS1, GLIS2, GLRX5, GLTPD2, GLYR1, GMCL2, GMIP, GML, GMPR, GNA11, GNA15, GNAI2, GNAL, GNAT1, GNB1, GNB3, GNG11, GNG13, GNG8, GNPTG, GOLGA2, GOLGA2P11, GOLIM4, GOT1L1, GP1BB, GPAA1, GPAT2, GPATCH4 (PMID 29154799)
- GPBAR1, GPC1, GPC3, GPC4, GPD2, GPER1, GPHB5, GPIHBP1, GPR132, GPR142, GPR143, GPR146, GPR152, GPR153, GPR157, GPR19, GPR20, GPR25, GPR32, GPR35, GPR37L1, GPR4, GPR42, GPR45, GPR62, GPR68, GPRC5A, GPRIN1, GPRIN2, GPRIN3, GPS1, GPS2, GPSM1, GPSM2, GPT, GPX1, GPX4, GRAMD4, GRID2IP, GRIK3, GRIK4, GRIK5, GRIN2B, GRIN2C, GRIN2D, GRIN3B, GRIP2, GRIPAP1, GRK1, GRK6, GRK7, GRM4, GRN, GRWD1, GSC2, GSDMD, GSE1, GSG1L, GSTT2, GSTT2B, GSTT4, GSTTP2, GTF2F1, GTF2H3, GTF2IRD1, GTF3C5, GTPBP3, GTPBP6, GTSF1, GUCY1B1, GUCY1B2, GUSB, GUSBP11, GYS1, GZMH, GZMM, H1-10-AS1, H1-8, H19, H2AB1, H2AB2, H2AB3, H2AC1, H2AC25, H2BC1, H2BC26, H2BW1, H2BW2, H2BW4P, H3-3A, H3-4, H3C6, H3P6, H6PD, HAAO, HABP4, HAGH, HAGHL, HAPLN3, HAPLN4, HAR1A, HAR1B, HARS1, HAS3, HAUS6, HAUS7, HBM, HBQ1, HBZ, HCFC1, HCG11, HCN2, HDAC11, HDAC4, HDAC6, HDC, HDGFL2, HDGFL3, HECTD1, HECW1, HELZ, HELZ2, HERC4, HES1, HES4, HES5, HES6, HEXD, HEY1, HGC6.3, HGFAC, HGH1, HGS, HHIPL1, HIC1, HIF3A, HIPK3, HIPK4, HIRA, HIRIP3, HIVEP2, HK1, HK2, HK3, HLA-DRB6, HLX, HMG20B, HMGA1, HMGN2, HMOX2 (PMID 29154799)
- HMX1, HMX2, HMX3, HOMER3, HOXD13, HOXD8, HPS1, HR, HRAS, HRH2, HRH3, HS3ST3A1, HS3ST6, HS6ST1, HS6ST2, HSBP1L1, HSD11B1L, HSD17B1, HSD17B10, HSD3B7, HSF1, HSF4, HSFX2, HSP90AA1, HSPA1L, HSPA6, HSPA7, HSPB7, HSPBP1, HTR5A, HTRA3, HTT, HUNK, HVCN1, HYAL2, HYMAI, IBA57, ICAM1, ICAM3, ICAM4, ICMT, ICMT-DT, ICOSLG, IDO2, IDUA, IER5L, IFFO2, IFI27, IFITM3, IFNGR2, IFNL1, IFNL2, IFNL3, IFT122, IFT140, IGF1R, IGF2BP2, IGFALS, IGFLR1, IGFN1, IGH, IGLL1, IGSF11, IGSF9, IGSF9B, IHO1, IKBKG, IKZF1, IKZF3, IKZF4, IL11, IL13, IL16, IL17C, IL17D, IL17RA, IL17RC, IL17RD, IL17REL, IL18BP, IL21R, IL22RA1, IL27, IL2RB, IL32, IL34, IL36RN, IL37, IL4, IL4I1, ILDR2, IMPDH1, IMPDH2, INCA1, INE1, INHA, INKA1, INPP5A, INPP5D, INPP5E, INPP5F, INPP5K, INPPL1, INS, INSL3, INSYN2A, INTS1, INTS3, IPO4, IPO5, IQCE, IQCF3, IQCF6, IQCN, IQSEC1, IQSEC2, IRAK1, IRF2BP2, IRF2BPL, IRF3, IRF5, IRF7, IRGM, IRGQ, IRS2, IRX2, IRX2-DT, IRX3, IRX4, IRX5, ISY1, ISYNA1, ITGA11, ITGAE, ITGAL, ITGB2, ITGB4, ITGB6, ITM2C, ITPKA, ITPR1, ITPRIPL2, IVD, IZUMO4, JADE1, JADE3, JAG2, JAK2, JAKMIP1, JAKMIP3 (PMID 29154799)
- JAZF1, JCAD, JMJD7, JMJD7-PLA2G4B, JMJD8, JMY, JOSD2, JPH2, JPH3, JPH4, JRK, JSRP1, JUND, KANK2, KANK3, KASH5, KAT2A, KATNAL2, KAZALD1, KCNA3, KCNA6, KCNAB2, KCNB1, KCNC1, KCND1, KCNE5, KCNF1, KCNG1, KCNG2, KCNG4, KCNH2, KCNH4, KCNIP3, KCNJ11, KCNJ12, KCNJ14, KCNJ5, KCNJ5-AS1, KCNK12, KCNK18, KCNK3, KCNK6, KCNK7, KCNMB3, KCNN1, KCNN3, KCNQ1, KCNQ1OT1, KCNQ2, KCNQ4, KCNS2, KCNT1, KCNV2, KCP, KCTD1, KCTD17, KCTD5, KDELR3, KDF1, KDM2B, KDM4B, KDM4D, KDM6B, KDM7A, KDM7A-DT, KHDC3L, KIAA0232, KIAA0753, KIAA1210, KIF13B, KIF17, KIF19, KIF1A, KIF26A, KIF26B, KIF3C, KIF7, KIFC1, KIFC2, KIR2DL1, KIR2DL3, KIR2DS4, KIR3DL1, KIR3DL2, KIR3DL3, KISS1R, KLB, KLC1, KLC2, KLC3, KLF1, KLF11, KLF13, KLF14, KLF16, KLF2, KLF3, KLHDC4, KLHDC7A, KLHDC7B, KLHL11, KLHL15, KLHL17, KLHL22, KLHL26, KLHL29, KLHL30, KLHL34, KLHL36, KLHL38, KLHL7, KLK15, KLK5, KLK8, KMT2B, KMT2C, KMT5C, KNDC1, KPNA4, KRABD3, KREMEN1, KREMEN2, KRT12, KRT15, KRT16, KRT16P2, KRT16P3, KRT17, KRT17P5, KRT19, KRT23, KRT25, KRT27, KRT34, KRT35, KRT36, KRT38, KRT39, KRT4, KRT5, KRT80, KRT82, KRT85, KRT8P41, KRTAP10-1, KRTAP10-10, KRTAP10-11, KRTAP10-12, KRTAP10-2, KRTAP10-3 (PMID 29154799)
- KRTAP10-4, KRTAP10-5, KRTAP10-6, KRTAP10-7, KRTAP10-8, KRTAP5-11, KRTAP5-6, KRTCAP2, KRTDAP, KSR1, KTN1, KXD1, KYAT1, L3MBTL1, L3MBTL3, LAMA1, LAMC3, LAPTM5, LARGE1, LARGE2, LARP1B, LAT, LAT2, LCAT, LCE3A, LCK, LCN1, LCN10, LCN12, LCN15, LCN2, LCN6, LCN8, LCN9, LCNL1, LCTL, LDB3, LDHD, LEFTY1, LEFTY2, LENG8, LETM1, LFNG, LGALS1, LGALS3BP, LGALS7B, LGI3, LHB, LHFPL3, LHFPL4, LHX3, LHX4, LIF, LIG1, LILRA2, LILRA4, LILRA6, LILRB1, LILRB3, LIM2, LIMD2, LIMK1, LIN37, LINC00029, LINC00051, LINC00111, LINC00174, C20orf204, LINC00200, LINC00207, LINC00235, LINC00268, LINC00304, LINC00313, LINC00319, LINC00336, LINC00452, LINC00477, LINC00482, LINC00486, LINC00523, LINC00552, LINC00588, LINC00606, LINC00656, LINC00661, LINC00696, LINC00887, LINC00896, LINC00908, LINC00917, LINC00926, LINC00942, LINC00957, LINC01089, LINC01101, LINC01119, LINC01134, LINC01140, LINC01257, LINC01547, LINC01558, LINC01565, LINC01600, LINC01711, LINC01783, LINC02145, LINC02370, LINC02870, LINC02875, LINC02905, LINC02907, LINC02908, LINC02910, LINC03122, LINGO1, LINGO3, LKAAEAR1, LLGL2, LMAN1L, LMAN2, LMBR1, LMF1, LMF2, LMNB2, LMNTD2, LMO3, LMTK2, LMX1B, LNCRI, LONRF2, LONRF3, LOXL1, LPAR5, LPCAT2, LRCH2, LRCH3, LRFN3, LRFN4, LRP1, LRP10, LRP3, LRP5, LRPAP1, LRRC10B, LRRC14, LRRC14B, LRRC18, LRRC2, LRRC24 (PMID 29154799)
- LRRC26, LRRC27, LRRC3, LRRC37BP1, LRRC43, LRRC45, LRRC46, LRRC55, LRRC56, LRRC73, LRRC74B, LRRC8E, LRRN1, LRRN2, LRRN4, LRTM2, LRWD1, LSG1, LSM10, LSM7, LSMEM2, LSP1, LSR, LTBP2, LTBP3, LTC4S, LTK, LXN, LY6D, LY6H, LY6K, LY6S-AS1, LYG1, LYL1, LYNX1, LYPD1, LYPD2, LYPD5, LYPLA2P1, LYSMD4, LZTR1, LZTS1, MAB21L4, MAD1L1, MAD2L2, MADCAM1, MAF1, MAFA, MAFG, MAFK, MAG, MAGEA10, MAGEA12, MAGEA2, MAGEA2B, MAGEA3, MAGEA4, MAGEA6, MAGEA9, MAGEA9B, MAGED4, MAGED4B, MAGEL2, MAMDC4, MAMSTR, MAN1C1, MAN2A2, MAN2B1, MAN2C1, MAOA, MAP1LC3A, MAP1LC3B2, MAP1LC3C, MAP1S, MAP2K7, MAP3K1, MAP3K11, MAP3K14-AS1, MAP3K6, MAP4K1, MAP4K2, MAP7D3, MAPK11, MAPK12, MAPK15, MAPK3, MAPK4, MAPK8IP1P2, MAPK8IP2, MAPK8IP3, MAPKBP1, MAPT, MAPT-AS1, MARCHF11, MARCHF2, MARVELD1, MARVELD3, MAST1, MATCAP1, MATK, MATN1, MATN4, MAVS, MAZ, MBD1, MBD3, MBOAT7, MCAM, MCC, MCF2L2, MCOLN1, MCRIP1, MCRS1, MDFI, MDK, MECP2, MED12, MED16, MED24, MEF2B, MEFV, MEG8, MEGF6, MEI1, MEIOC, MEIS1, MEN1, MEOX1, MESP1, METAP1, METRN, METRNL, METTL17, METTL26, METTL5, MEX3D, MFAP2, MFAP3L, MFHAS1, MFSD12, MFSD2B, MFSD6, MFSD6L, MGAT3, MGAT4A, MGAT4B, MGLL, MGRN1, MIB2, MICAL1 (PMID 29154799)
- MIDEAS, MIDN, MIEF2, MIER2, MIF4GD, MIIP, MILIP, MINAR1, MINK1, MIOX, MIP, MIR1-1HG, MIR124-1HG, MIR3667HG, MIR503HG, MIR600HG, MIRLET7BHG, MISP, MKNK1, MKNK2, MLC1, MLN, MLNR, MLST8, MMEL1, MMP11, MMP14, MMP15, MMP17, MMP2, MMP21, MMP23A, MMP23B, MMP9, MMRN2, MNX1, MOB1A, MOB3A, MOB3C, MOCS3, MOGAT3, MON1B, MORC4, MOS, MPG, MPND, MPO, MPP3, MRAP, MRAS, MRC2, MRGBP, MRGPRF, MRGPRG, MRGPRG-AS1, MRGPRX1, MRI1, MRM2, MROH6, MRPL12, MRPL20, MRPL23, MRPL23-AS1, MRPL28, MRPL36, MRPL40, MRPL41, MRPL43, MRPL49, MRPL54, MRPS2, MRPS34, MSANTD1, MSH6, MSI1, MSL3, MSL3B, MSLN, MSLNL, MSN, MSRB1, MST1, MST1P2, MST1R, MT1A, MT1M, MTA1, MTCL1, MTCL2, MTHFD1L, MTHFR, MTM1, MTMR1, MTMR14, MTRES1, MTUS2, MUC1, MUC12, MUC17, MUC2, MUC20, MUC4, MUC5B, MUC6, MUS81, MVD, MX2, MXD4, MXRA8, MYADML, MYADML2, MYBBP1A, MYBL2, MYBPH, MYCBPAP, MYCN, MYCT1, COPS9, MYH6, MYH7, MYH7B, MYL11, MYL3, MYL5, MYMK, MYO15A, MYO15B, MYO18A, MYO18B, MYO1C, MYO1D, MYO1E, MYO1F, MYO5B, MYO7B, MYO9A, MYO9B, MYOG, MYOM2, MYOM3, MYORG, MYPOP, MYT1, MZB1, MZF1, MZF1-AS1, NAA38, NAALADL1, NACAD, NACC2 (PMID 29154799)
- NADK, NAE1, NAGLU, NAIF1, NANOS1, NANOS2, NANP, NAP1L5, NAPA, NAPRT, NASP, NAT14, ASPNAT, NBEAL2, NBEAP1, NBL1, NBPF3, NBR2, NCAPH2, NCBP3, NCDN, NCF1, NCF1B, NCF4, NCOA2, NCS1, NDN, NDOR1, NDRG4, NDST2, NDUFA1, NDUFA13, NDUFA3, NDUFAF8, NDUFB10, NDUFB11, NDUFB2, NDUFB2-AS1, NDUFS2, NDUFS6, NDUFS8, NECAB2, NECAB3, NECAP2, NEIL1, NELFA, NELFB, NEO1, NES, NETO2, NEU2, NEU4, NEURL1, NEURL3, NEURL4, NEXMIF, NFAM1, NFASC, NFATC2, NFATC4, NFE2L2, NFE2L3, NFIA, NFIC, NFIX, NGB, NGEF, NHERF2, NHLRC4, NHSL3, NICOL1, NIFK, NIN, NINJ1, NINJ2, NINL, NIPAL4, NKAIN1, NKAP, NKAPL, NKD1, NKG7, NKPD1, NKRF, NKX2-4, NKX2-8, NKX6-2, NLRC3, NLRP1, NLRP12, NLRP2, NLRP6, NME3, NMNAT3, NMUR1, NOBOX, NOC2L, NOC4L, NOL3, NOL4L, NOLC1, NONO, NOP14-AS1, NOSIP, NOTCH1, NOTUM, NOX5, NOXA1, NOXO1, NPAS1, NPAS3, NPB, NPBWR1, NPBWR2, NPDC1, NPEPL1, NPHS1, NPIPB6, NPM2, NPNT, NPPA, NPPC, NPR3, NPTX1, NR0B1, NR1H2, NR2C2AP, NR2E3, NR2F1, NR2F1-AS1, NR3C2, NR5A1, NRADDP, NRG1, NRK, NRROS, NRTN, NRXN2, NSD1, NSMF, NT5DC2, NT5M, NTF4, NTHL1, NTN1, NTN3, NTN5, NTSR1, NTSR2, NUAK1 (PMID 29154799)
- NUBP2, NUCB1, NUDT1, NUDT14, NUDT16L1, NUDT18, NUDT22, NUMA1, NUMBL, NUP43, NUP50, NUP62, NUPR2, NWD1, NXNL2, NXPH3, NYAP2, NYX, OBP2A, OBP2B, OBSCN, OBSL1, OCA2, OCIAD2, OCM, OCM2, ODAD4, ODF2, OGFOD2, OGFOD3, OGFR, OLFML2A, OLIG1, OOSP2, OPA3, OPALIN, OPCML, OPLAH, OPN1LW, OPN1MW, OPN1MW2, OPN4, OPRD1, OPRL1, OR11H4, OR1F2P, OR1K1, OR1M1, OR2A1, OR2A42, OR2B11, OR2C1, OR2Y1, OR6B2, OR6B3, OR7G1, OR9Q2, ORAI1, ORAI2, ORC6, OSBPL5, OSBPL6, OSCAR, OSM, OTOP3, OTOS, OTP, OTUB1, OTUB2, OTUD1, OTUD6A, OTUD7A, OVCA2, OVOL1, OVOL2, OXCT1, OXER1, P2RX1, P2RX2, P2RX3, P2RX5, P2RX6, P2RX6P, P2RY11, P2RY4, P2RY8, P3H1, P3H3, P3H4, P4HA2, P4HTM, PABPC1, PABPC1L2A, PABPC1L2B, PABPN1L, PACRG-AS1, PACSIN1, PADI1, PADI2, PADI3, PADI4, PAFAH1B1, PAFAH1B3, PAGE1, PAGE2B, PAK1, PAK6, PAK6-AS1, PALM, PANK4, PANX2, PAOX, PAPLN, PAQR4, PAQR5, PAQR6, PAQR9, PARD3, PARD6G, PARD6G-AS1, PARP10, PARP11, PARVG, PASD1, PAWR, PAX2, PAX8, PAX8-AS1, PAXIP1-DT, PAXX, PC, PCBP4, PCDH12, PCDH19, PCDH8, PCDHA10, PCDHA5, PCDHB1, PCDHB12, PCDHGA1, PCDHGA10, PCDHGA11, PCDHGA12, PCDHGA2, PCDHGA3, PCDHGA4, PCDHGA5, PCDHGA6, PCDHGA7, PCDHGA8 (PMID 29154799)
- PCDHGA9, PCDHGB1, PCDHGB2, PCDHGB3, PCDHGB4, PCDHGB5, PCDHGB6, PCDHGB7, PCDHGC3, PCDHGC4, PCDHGC5, PCGF2, PCGF3, PCGF5, PCMT1, PCMTD2, PCNX3, PCSK1N, PCSK4, PCSK6, PCSK7, PCYT2, PDCD1, PDE3A, PDE4A, PDE4C, PDE6A, PDE6B, PDE8A, PDE8B, PDE9A, PDGFA, PDGFB, PDGFRB, PDIA2, PDIA6, PDILT, PDK3, PDLIM4, PDLIM7, PDXK, PDZD4, PDZD7, PDZD8, PEAR1, PEG3, PELI2, PELI3, PER1, PERM1, PEX10, PEX11G, PEX16, PFDN6, PFKFB3, PFKP, PFN2, PFN3, PGA3, PGA4, PGA5, PGAM2, PGAM4, PGAP6, PGBD5, PGBP, PGC, PGD, PGF, PGGHG, PGLS, PGLYRP1, PGPEP1L, PGR, PHACTR3, PHC3, PHF21B, PHF24, PHKG2, PHLDA2, PHLDB1, PHLPP1, PHPT1, PHYH, PI4KA, PI4KAP1, PIAS4, PIDD1, PIERCE1, PIEZO1, PIEZO2, PIGG, PIGQ, PIGR, PIGZ, PIH1D1, PIK3CD, PIK3CD-AS1, PIK3CG, PIK3R2, PILRB, PIM2, PIM3, PIMREG, PIP5K1C, PIP5K1P1, PIP5KL1, PIPSL, PIRT, PITPNM1, PITPNM2, PITRM1, PITX1, PIWIL1, PIWIL3, PIWIL4, PJVK, PKD1L2, PKD2L2, PKLR, PKMYT1, PKN1, PKN3, PKP1, PKP3, PLA2G15, PLA2G2F, PLA2G4B, PLA2G4F, PLA2G6, PLAC8, PLAU, PLCB1, PLCB3, PLCD1, PLCG1, PLCH2, PLD4, PLEC, PLEKHA6, PLEKHB1, PLEKHB2, PLEKHF1, PLEKHG1, PLEKHG2, PLEKHG4, PLEKHG4B, PLEKHG5, PLEKHH3, PLEKHJ1 (PMID 29154799)
- PLEKHM1, PLEKHM1P1, PLEKHM2, PLEKHN1, PLK3, PLK5, PLOD1, PLOD3, PLPP2, PLPP4, PLPP7, PLPPR2, PLPPR3, PLSCR3, PLVAP, PLXNA1, PLXNA3, PLXNB1, PLXNB3, PLXND1, PM20D2, PMF1, PMPCA, PNCK, PNLIPRP1, PNMA3, PNMA5, PNMA6A, PNMA8A, PNMT, PNPLA1, PNPLA2, PNPLA3, PNPLA5, PNPLA6, PNPT1, PODNL1, POFUT2, POLE, POLR2L, POLRMT, POM121L12, POM121L1P, POM121L4P, POM121L9P, POMT2, POTEA, POTEC, POTED, POTEE, POTEG, POTEM, POU2AF1, POU2AF3, POU2F2, POU3F1, POU3F3, PPAN, PPAN-P2RY11, PPARA, PPCDC, PPDPF, PPFIA3, PPFIA4, PPIC, PPIH, PPIL6, PPM1E, PPM1F, PPM1L, PPM1M, PPP1CA, PPP1R13B, PPP1R13L, PPP1R14A, PPP1R15A, PPP1R16A, PPP1R26, PPP1R27, PPP1R2C, PPP1R3E, PPP1R3F, PPP1R3G, PPP1R7, PPP1R9B, PPP2R2C, PPP2R2D, PPP2R3B, PPP2R5B, PPP2R5C, PPP3R1, PPP4R1L, PPRC1, PPY, PRAF2, PRAG1, PRAM1, PRAME, PRAME-AS, PRAMEF18, PRAMEF19, PRAMEF22, PRAMEF5, PRCD, PRDM10, PRDM11, PRDM12, PRDM14, PRDM15, PRDM16, PRDM16-DT, PRDM6, PRDX2, PREB, PRECSIT, PRELP, PRF1, PRG2, PRICKLE3, PRKACA, PRKACG, PRKCA, PRKCZ, PRKD2, PRLHR, PRM1, PRM2, PRM3, PRMT1, PROB1, PROKR2, PROM2, PRPF31, PRPF6, PRPS2, PRR12, PRR15L, PRR19, PRR20A, PRR20B, PRR20C, PRR20D, PRR20E, PRR21, PRR22, PRR23A, PRR23C, PRR23E, PRR25, PRR29 (PMID 29154799)
- PRR30, PRR35, PRR5, PRRC2B, PRRG2, PRRG3, PRRT2, PRRT4, PRRX2, PRSS21, PRSS22, PRSS27, PRSS30P, PRSS33, PRSS36, PRSS38, PRSS40A, PRSS41, PRSS42P, PRSS54, PRSS8, PRTN3, PRX, PRXL2B, PSCA, PSD4, PSKH1, PSMB11, PSMB2, PSMG3, PSPN, PSTPIP1, PSTPIP2, PTAFR, PTBP1, PTCD1, PTCHD1, PTCHD3, PTGDS, PTGER4P2-CDK2AP2P2, PTGES, PTGIR, PTGIS, PTH1R, PTK6, PTK7, PTP4A1, PTP4A3, PTPA, PTPN12, PTPN18, PTPN6, PTPN7, PTPRCAP, PTPRH, PTPRM, PTPRS, PTRH1, PTX4, PUM1, PUS1, PUS7, PUSL1, PVR, PVRIG, PVT1, PWAR4, PWWP2B, PWWP3A, PXDC1, PXDN, PXYLP1, PYCR1, PYCR2, PYCR3, PYDC1, PYGM, PYROXD2, PYY2, QARS1, QKI, QRFP, QRICH1, QRICH2, QSOX2, QTGAL, QTRT1, R3HDM4, R3HDML, RAB11B, RAB11FIP4, RAB15, RAB17, RAB1B, RAB20, RAB22A, RAB26, RAB31, RAB34, RAB37, RAB3IL1, RAB40AL, RAB40B, RAB42, RABGEF1P1, RABGGTA, RAC3, RACK1, RAD21L1, RAD9A, RADIL, RAI1, RAI2, RALBP1, RALGPS1, RAMP3, RANBP1, RANBP2, RANBP3, RAPGEF3, RAPSN, RASA3, RASA4, RASA4CP, RASAL1, RASGEF1C, RASGRP1, RASGRP2, RASSF2, RASSF4, RASSF7, RASSF8, RAVER1, RAX2, RBBP4, RBBP8NL, RBFOX3, RBM10, RBM15B, RBM38, RBM42, RBM44, RBM46, RBMXL2, RBMXL3, RBP1, RBP3, RBPJL, RBPMS2, RBSN (PMID 29154799)
- RCAN3, RCN3, RCOR1, RCOR2, REC114, REC8, RECQL4, REEP4, REEP6, RELA, RELN, REN, RENBP, REPIN1, REPS2, REST, RET, REV3L, RFK, RFLNA, RFLNB, RFNG, RFPL2, RFPL3, RFX1, RFX4, RFXANK, RGCC, RGL2, RGL4, RGPD3, RGPD5, RGPD8, RGS10, RGS11, RGS17, RGS19, RGS3, RHBDF1, RHBDF2, RHBDL1, RHBDL3, RHO, RHOBTB1, RHOT2, RHOV, RHOXF2, RHOXF2B, RHPN1, RHPN1-AS1, RHPN2, RIBC1, RIC8A, RILP, RILPL1, RIMBP2, RIMBP3, RIMBP3B, RIMBP3C, RIN1, RIN3, RINL, RIPK3, RIPPLY3, RMDN3, RNASE1, RNASEH2A, RNASEK, RNASET2, RNF112, RNF113A, RNF113B, RNF123, RNF126, RNF166, RNF17, RNF186, RNF187, RNF19B, RNF207, RNF208, RNF212, RNF213, RNF214, RNF31, RNPS1, RNU6ATAC, RNY5, ROBO4, ROGDI, ROR2, RP1L1, RPAP1, RPL10L, RPL13, RPL13AP3, RPL13P5, RPL18, RPL18A, RPL18AP3, RPL23A, RPL23AP53, RPL28, RPL29P2, RPL36, RPL39, RPL3L, RPL41, RPRML, RPS11, RPS15, RPS18, RPS19BP1, RPS6KA3, RPS6KA4, RPS6KB2, RPS6KL1, RPS9, RPUSD1, RRAS, RRBP1, RREB1, RRM2, RRP1, RSPH6A, RSPH9, RTEL1, RTL1, RTL6, RTN1, RTN4R, RTN4RL1, RTP1, RTP5, RUFY4, RUNDC1, RUSF1, RUVBL2, RXFP4, RXRA, RYR2, S100A2, S100A4, S100A5, S100A9, S100P, S1PR2, S1PR3, S1PR4, SAC3D1 (PMID 29154799)
- SAG, SALL3, SAMD11, SAMD8, SASH3, SATB2, SAXO1, SAXO4, SBF1P1, SBK2, SBNO2, SBSN, SCAMP2, SCAMP4, SCAMP5, SCARA3, SCARF1, SCARF2, SCARNA13, SCARNA8, SCART1, SCGB1B2P, SCGB3A1, SCLY, SCML1, SCML2, SCN4A, SCNN1A, SCNN1D, SCNN1G, SCO2, SCRIB, SCRN2, SCRT1, SCT, SCUBE1, SCX, SCYL1, SDC3, SDC4P, SDCBP2, SDF2L1, SDF4, SDK2, SEC13, SEC14L1, SEC14L1P1, SEC16A, FUT2BP, SECTM1, SEL1L3, SELENBP1, SELENOO, SEMA3B, SEMA3F, SEMA4A, SEMA4C, SEMA4D, SEMA4G, SEMA6B, SEMA6C, SEMA7A, SENP8, SEPTIN1, SEPTIN10, SEPTIN12, SEPTIN4, SEPTIN5, SEPTIN6, SERHL, SERHL2, SERPINA12, SERPINB5, SERPINB9, SERPINE3, SETBP1, SETD1A, SETD1B, SF3A2, SFTPA1, SFTPA2, SFTPC, SGCA, SGCE, SGSM1, SGTA, SH2B1, SH2B2, SH2B3, SH2D3C, SH2D6, SH3BGRL3, SH3GL2, SH3PXD2A, SH3TC1, SH3YL1, SHANK2, SHARPIN, SHB, SHC2, SHE, SHISA2, SHISA3, SHISAL1, SHKBP1, SHLD2, SHROOM1, SHROOM2, SIDT2, SIGIRR, SIGLEC1, SIGLEC10, SIGLEC11, SIGLEC12, SIGLEC14, SIGLEC16, SIGLEC17P, SIGLEC5, SIGLEC6, SIGLEC8, SIGLEC9, SIM1, SIN3B, SIPA1, SIRPA, SIRPD, SIRT2, SIRT4, SIRT7, SKI, SKOR1, SKP1, SLA, SLA2, SLC10A4, SLC12A3, SLC12A4, SLC13A2, SLC14A2, SLC15A3, SLC16A2, SLC16A3, SLC16A5, SLC16A8, SLC17A9, SLC19A1, SLC1A5, SLC1A7, SLC20A2, SLC22A12 (PMID 29154799)
- SLC22A20P, SLC22A8, SLC23A1, SLC25A1, SLC25A10, SLC25A19, SLC25A22, SLC25A29, SLC25A31, SLC25A34, SLC25A3P1, SLC25A47, SLC25A48, SLC25A5, SLC25A53, SLC25A5-AS1, SLC25A6, SLC26A1, SLC26A9, SLC27A1, SLC28A1, SLC29A2, SLC29A4, SLC2A5, SLC2A6, SLC30A2, SLC30A4, SLC30A5, SLC33A2, SLC35D3, SLC35E2A, SLC35E2B, SLC35E4, SLC35F1, SLC35F3, SLC36A3, SLC38A10, SLC38A8, SLC39A2, SLC39A3, SLC39A4, SLC43A2, SLC45A1, SLC47A2, SLC49A3, SLC4A1, SLC4A11, SLC50A1, SLC52A1, SLC52A2, SLC5A10, SLC5A2, SLC5A4, SLC5A6, SLC61A1, SLC66A2, SLC66A3, SLC67A1, SLC67A1-AS, SLC6A10P, SLC6A16, SLC6A18, SLC6A19, SLC6A3, SLC6A6, SLC6A8, SLC75A1, SLC7A4, SLC7A5, SLC7A5P2, SLC8A2, SLC9A2, SLC9A3, SLC9A3-OT1, SLCO1C1, SLCO4A1, SLCO4A1-AS1, SLCO6A1, SLIT1, SLITRK2, SLURP1, SLX1A, SLX1B, SLX9, SMAD2, SMAD6, SMARCA4, SMARCD3, SMC1B, SMCHD1, SMCR5, SMG5, SMG6, SMIM1, SMIM10L2B, SMIM24, SMIM5, SMOC2, SMOX, SMPD2, SMPD3, SMPD4, SMTNL2, SMYD3, SNAI3, SNAI3-AS1, SNAPC2, SNAPC4, SNAR-F, SNAR-G1, SNAR-I, SNCG, SNED1, SNHG10, SNHG7, SNORA10, SNORA11D, SNORA17A, SNORA17B, SNORA49, SNORA59A, SNORA59B, SNORA5A, SNORA5C, SNORA68, SNORA71D, SNORA80B, SNORD103A, SNORD105B, SNORD115-1, SNORD115-10, SNORD115-11, SNORD115-12, SNORD115-14, SNORD115-16, SNORD115-2, SNORD115-22, SNORD115-23, SNORD115-24, SNORD115-25, SNORD115-26, SNORD115-27, SNORD115-28, SNORD115-29, SNORD115-3, SNORD115-30, SNORD115-35, SNORD115-36, SNORD115-37, SNORD115-38 (PMID 29154799)
- SNORD115-39, SNORD115-4, SNORD115-40, SNORD115-41, SNORD115-42, SNORD115-43, SNORD115-44, SNORD115-5, SNORD115-6, SNORD115-7, SNORD115-8, SNORD115-9, SNORD116-10, SNORD116-8, SNORD23, SNORD35B, SNORD37, SNORD41, SNORD42B, SNORD62A, SNORD62B, SNORD68, SNRNP25, SNRPA, SNRPD2, SNTA1, SNU13, SNX15, SNX17, SNX18, SNX20, SNX25, SNX29P2, SNX31, SNX8, SOBP, SOCS1, SOCS3, SOCS6, SOD3, SOHLH1, SOHLH2, SORT1, SOWAHA, SOWAHC, SOWAHD, SOX1, SOX10, SOX11, SOX15, SOX3, SOX30, SOX4, SOX8, SOX9, SP6, SP7, SPAAR, SPACA4, SPACA6, SPACA9, SPACDR, SPAG11A, SPAG11B, SPAG4, SPATA13, SPATA20, SPATA22, SPATA3, SPATA31C1, SPATA31C2, SPATA31E1, SPATA32, SPATA33, SPATC1, SPDEF, SPDYE4, SPEF1, SPEM1, SPEM2, SPESP1, SPG7, SPHK1, SPHK2, SPI1, SPIB, SPICE1, SPIRE2, SPMAP1, SPMIP9, SPN, SPNS1, SPOCK1, SPOCK2, SPON1, SPON2, SPPL2B, SPPL2C, SPRED1, SPRNP1, SPRR4, SPRYD3, SPSB3, SPTB, SPTBN5, SQSTM1, SRC, SRCIN1, SREBF2, SRGAP3, SRL, SRM, SRMS, SRPK3, SRRM2-AS1, SRRM3, SRRT, SRSF6, SRSF9, SSBP4, SSC4D, SSC5D, SSH1, SSH3, SSNA1, SSPOP, SSR4, SSR4P1, SSTR4, SSTR5, SSTR5-AS1, SSU72, ST14, ST7L, ST8SIA2, STAG1, STARD3, STAT2, STING1, STK11, STK26, STK32C, STK33, STKLD1, STMN3, STOML1, STPG3, STRADA, STUB1, STX10 (PMID 29154799)
- STX11, STXBP2, SUGP1, SULT1A3, SULT1A4, SULT2B1, SUMO3, SUN2, SUPT20HL1, SUPT20HL2, SUPT5H, SURF6, SUSD2, SUSD3, SVOPL, SYCE1, SYCE1L, SYCE3, SYCN, SYCP1, SYCP2, SYDE1, SYMPK, SYN1, SYNE3, SYNGR2, SYNGR3, SYNGR4, SYNM, SYNPO2L, SYT15, SYT17, SYT5, SYT7, SYTL1, SYTL3, SZRD1, TAB2, TACC1, TACC3, TACR2, TAF1C, TAF4, TAF6, TAF6L, TAF9B, TAFA5, TAGLN, TAGLN2, TALDO1, TAMALIN, TAOK2, TAS1R1, TAX1BP3, TBC1D1, TBC1D10A, TBC1D17, TBC1D24, TBC1D26, TBC1D28, TBC1D29P, TBC1D3, TBC1D3B, TBC1D3C, TBC1D3F, TBC1D3H, TBC1D3P5, TBC1D9B, TBCB, TBCD, TBKBP1, TBL1X, TBL1Y, TBL3, FASTKD4, TBX1, TBX10, TBX2, TBXA2R, TC2N, TCAM1P, TCAP, TCERG1L, TCF20, TCF25, TCIRG1, TCP10L, TCP11, TDRD1, TDRD10, TDRD12, TDRD5, TDRD6, TDRD9, TDRP, TEAD3, TEAD4, TECR, TEDC1, TEDC2, TEKT2, TEKT4, TEKT4P2, TEKTIP1, TELO2, TEN1, TENM3, TENT4B, TEPSIN, TERB1, TERT, TESMIN, TET3, TEX101, TEX13A, TEX19, TEX264, TEX28, TEX29, TEX44, TEX55, TEX56P, TFAP4, TFB1M, TFDP1, TFE3, TFF2, TFF3, TFPT, TG, TGFB3, TGM4, TGM6, THAP4, THAP7-AS1, THAP8, THBS2, THBS3, THEM6, THOC2, THOP1, TIAM1, TIAM2, TICAM1, TIE1, TIGD1, TIGD5, TIMM13, TIMM17B, TIMM44 (PMID 29154799)
- TIMMDC1, TIMP2, TINAGL1, TINCR, TKTL1, TKTL2, TLCD3B, TLE1, TLE2, TLE3, TLE6, TLN2, TLX1NB, TM4SF5, TM6SF1, TM6SF2, TM9SF1, TMC4, TMC6, TMC8, TMEM105, TMEM121B, TMEM129, TMEM132D, TMEM138, TMEM145, TMEM147, TMEM151A, TMEM164, TMEM179B, TMEM184A, TMEM185A, TMEM185B, TMEM198, TMEM200B, TMEM201, TMEM203, TMEM204, TMEM205, TMEM208, TMEM218, TMEM219, TMEM222, TMEM234, TMEM235, TMEM240, TMEM247, TMEM250, TMEM259, TMEM266, TMEM37, TMEM47, TMEM52, TMEM63C, TMEM80, TMEM81, TMEM82, TMEM88, TMEM89, TMOD1, TMPRSS3, TMPRSS9, TMSB10, TMSB4X, TMSB4XP8, TMSB4Y, TNFRSF14, TNFRSF14-AS1, TNFRSF18, TNFRSF25, TNFRSF4, TNFRSF6B, TNFRSF8, TNIP2, TNK1, TNNI2, TNNI3, TNNT3, TNP2, TNPO2, TNRC18, TNS4, TOGARAM2, TOM1L2, TOMM40, TONSL, TOP1MT, TOP1P2, TOP3B, TP53, TP53I13, TPD52L2, TPGS1, TPM2, TPM4, TPO, TPP1, TPPP, TPRG1L, TPRN, TPRXL, TPSAB1, TPSB2, TPSD1, TPSG1, TPTE, TRABD, TRAF3, TRAF3IP2, TRAF7, TRAP1, TRAPPC1, TRAPPC12, TRAPPC14, TRAPPC2L, TRAPPC6A, TRAPPC9, TRARG1, TREM2, TREX1, TREX2, TRIL, TRIM11, TRIM17, TRIM29, TRIM32, TRIM34, TRIM47, TRIM50, TRIM54, TRIM56, TRIM59, TRIM60, TRIM61, TRIM63, TRIM65, TRIM66, TRIM6-TRIM34, TRIM73, TRIM74, TRIM8, TRIML1, TRIOBP, TRIP10, TRIP6, TRMT1, TRMT2A, TRMT2B, TRMU, TRPC2 (PMID 29154799)
- TRPM2, TRPM5, TRPT1, TRPV3, TRPV6, TRRAP, TSC2, TSC22D1, TSC22D2, TSC22D4, TSEN34, TSGA10IP, TSHZ3, TSNARE1, TSPAN10, TSPAN14, TSPAN17, TSPAN18, TSPAN32, TSPAN4, TSPAN9, TSPEAR-AS2, TSPO, TSPY2, TSPYL5, TSPYL6, TSR3, TSSC4, TSSK1B, TSSK3, TSSK6, TSTD1, TTC16, TTC23L, TTC28, TTC39A, TTC4, TTF1, TTLL10, TTLL12, TTLL2, TTLL6, TTLL8, TTTY14, TTTY23, TTTY23B, TTYH1, TTYH2, TTYH3, TUB, TUBA3C, TUBA3E, LRRC74BNL, TUBA8, TUBB1, TUBB2A, TUBB2B, TUBB3, TUBB4A, TUBB6, TUBB7P, TUBB8, TUBBP5, TUBG1, TULP4, TUT1, TVP23A, TXNDC17, TXNRD2, TYMP, TYRO3, TYRO3P, TYROBP, UAP1L1, UBA1, UBA7, UBASH3A, UBASH3B, UBE2A, UBE2I, UBE2J2, UBE2M, UBE2MP1, UBFD1, UBL4A, UBN1, UBR3, UBTD1, UBTF, UBXN11, UCK1, UCKL1, UCKL1-AS1, UCMA, UCN2, UCN3, UCP3, UFSP1, UGGT2, UGT3A2, UHRF1, UHRF2, ULK1, ULK3, ULK4P1, ULK4P2, ULK4P3, UMODL1, UMODL1-AS1, UNC13D, UNC45A, UNC79, UNC80, UNC93B1, UNCX, UNKL, UPK1A, UPK3B, UQCC4, UQCC5, UQCR11, UQCRC1, URI1, USE1, USF1, USF2, USF3, USH1G, USHBP1, USP12, USP15, USP17L2, USP21, USP22, USP27X, USP27X-DT, USP28, USP29, USP42, USP46, USP5, USP6, USP7, UST, UTF1, UTS2R, UVSSA, VAC14, VANGL2, VDAC1 (PMID 29154799)

Compound: Valproic Acid (MeSH D014635)
